MC5R signaling pathways
Melanocortin 5 receptor signaling pathway in health and disease. Yahong Xu, et al. Cell Mol Life Sci. ;77(19):3831-3840. PMC7511443, F4

As a typical G-protein coupled receptor with the seven membrane-spanning domain structure, MC5R is activated after binding to synthetic peptidomimetic agonists or to naturally occurring ligands like ACTH and α,β,γ-MSH with the order of potency in activating MC5R being α-MSH>ACTH=β-MSH>>γ-MSH. Following activation, MC5R couples to diverse G proteins and thereby triggers a variety of signaling pathways, including JAK2/STAT1 pathway, cAMP/PKA/CREB pathway and PI3K/ERK1/2/MSK1/c-fos pathway, which are likely implicated in the immunoregulatory function of MC5R. The MC5R signaling may activate the ERK1/2 pathway via either the transient PI3K/c-Raf/MEK1/2 cascade or the sustained βarr1/2/c-Raf/MEK1/2 cascade, possibly resulting in cellular proliferation and differentiation. In addition, MC5R signaling may induce lipolysis via the cAMP/PKA/ACC-HSL-PLIN1-ATGL pathway and suppress fatty acid re-esterification by the ERK1/2/PEPCK pathway, leading to a possible beneficial effect on metabolic endocrinopathies. Furthermore, the MC5R activated PI3K may trigger the Akt/MLC2 signaling and promote actomyosin contractility, which is likely involved in erythroid enucleation or improvement of cytoskeletal integrity in glomerular podocytes. Alternatively, MC5R may reduce the GLUT1/GLUT4 ratios via PI3K pathway and thereby attenuate cellular hypertrophy in cells like cardiac myocytes. Abbreviations: ACC, acetyl-CoA carboxylase; ATGL, adipose triglyceride lipase; βarr, β-arrestin; CREB, cAMP response element binding protein; ERK, extracellular signal-regulated kinase; GLUT, glucose transporter; HSL, hormone-sensitive lipase; JAK, Janus kinase; MEK, MAPK/ERK kinase; MLC, myosin light chain; MSK, mitogen- and stress-activated protein kinase; PEPCK, phosphoenolpyruvate carboxykinase; PI3K, phosphatidylinositol 3-kinase; PKA, protein kinase A; PLIN, perilipin; RSK, ribosomal S6 kinase; STAT, signal transducers and activators of transcription.

Text mining of the figure suggests these Homo sapiens genes: JAK2, STAT1, PLIN1
